Relations of Homo sapiens MYO16 in Comparative Toxicogenomics Database, through Pathway Commons

MYO16 is affected by 2,2',5,5'-tetrachlorobiphenyl [PMID 36804509]; Aflatoxin B2 alpha [PMID 30157460]; N(alpha)-methyl-L-tryptophan [PMID 31054353]; N-Nitrosopyrrolidine [PMID 32234424]; O-methyleugenol [PMID 32234424]; S-(1,2-dichlorovinyl)-L-cysteine [PMID 35811015]; aflatoxin B1 [PMID 30157460]; benzo[a]pyrene [PMID 19770486, 27901495, 30157460, 32234424]; benzo[e]pyrene [PMID 30157460]; bisphenol A [PMID 31601247]; butyric acid [PMID 34581912]; coumarin [PMID 35688186]; fulvestrant [PMID 31601247]; lead(0) [PMID 28903495]; lipopolysaccharide [PMID 35811015]; methapyrilene [PMID 30157460]; paracetamol [PMID 26690555]; progesterone [PMID 17404688]; sodium arsenite [PMID 29301061, 29361514]; valproic acid [PMID 29154799].